Linear model of the ergosterol biosynthetic pathway adapted from Saccharomyces cerevisiae
The Mechanistic Targets of Antifungal Agents: An Overview. Tryphon K. Mazu, et al. Mini Rev Med Chem. ;16(7):555-578. PMC5215921, F3

Linear model of the ergosterol biosynthetic pathway adapted from Saccharomyces cerevisiae. Significant intermediates are in boldface, genes involved in the step of biosynthesis appear on the left and inhibitors are shown on the right. CoA = coenzyme A [].

Text mining of the figure suggests these Homo sapiens genes: IDI1, ERG, HMGB1, HMGB1P5, HMGB2, FDFT1, KCNH2, CUZD1, MSMO1, KCNH6, SC5D, KCNH7
